Precorrin 5 (cpd03839) in ModelSEED biochemistry

formula C45H47N4O17, charge -7, mass 915.0; SMILES CC(=O)C12N/C(=C\C3=[NH+]C(=C(CCC(=O)[O-])[C@]3(C)CC(=O)[O-])C[C@]3(C)N=C(CC4=NC1=C(CC(=O)[O-])[C@@]4(C)CCC(=O)[O-])C(CCC(=O)[O-])=C3CC(=O)[O-])[C@@H](CCC(=O)[O-])[C@]2(C)CC(=O)[O-]; InChIKey OUPXZNRNMLYOGK-FNFWWFRLSA-G

Synonyms: precorrin-5

KEGG C06416; MetaCyc CPD-662; ChEBI 77871; BiGG pre5

Formed in:
- S-Adenosyl-L-methionine + Precorrin 4 <=> S-Adenosyl-homocysteine + H+ + Precorrin 5 (rxn03514, EC 2.1.1.133)
Consumed in:
- H2O + S-Adenosyl-L-methionine + Precorrin 5 <=> S-Adenosyl-homocysteine + Acetate + 2 H+ + Precorrin 6A (rxn03534, EC 2.1.1.152)